peniphenone D (cpd39713) in ModelSEED biochemistry

formula C15H15O6, charge -1; SMILES CC(=O)c1cc(C)c(O)c(CC2=C([O-])[C@@H](C)OC2=O)c1O; InChIKey YLIUZRWENFNXMA-MRVPVSSYSA-M

ChEBI 188935

Formed in:
- o-quinone methide + (R)-5-methyl-tetronate => peniphenone D (rxn56854)
Consumed in:
- H+ + o-quinone methide + peniphenone D => penilactone A (rxn56855)